# CDK6 (cyclin dependent kinase 6)

Organism: Homo sapiens
Source: Phospho.ELM

Substrates and sites (1):
- RBL2 (RB transcriptional corepressor like 2): T401 FDKSKALRISTPLTGVRYIKE; S672 SPTTLYDRYSSPPASTTRRRL; S1035 SQANMDAPPLSPYPFVRTGSP; PMID 11157749
